Fadrozole
Cavia porcellus, Comparative Toxicogenomics Database, MeSH D017316

Fadrozole results in decreased activity of protein:
- CYP19A1 (PMID 1659868)
